A human disease entry

[Genes]
* CTSB (cathepsin B)

This disease is Keratolytic winter erythema.
KEGG disease H02920
Category: Congenital malformation

Keratolytic winter erythema (KWE) is a rare autosomal dominant skin disorder characterized by recurrent episodes of palmoplantar erythema and epidermal peeling. It has been reported that KWE is caused by tandem duplications in a non-coding genomic region containing an active enhancer element for CTSB. It encodes cathepsin B, a cysteine protease involved in keratinocyte homeostasis.

[Classification]
* Human diseases in ICD-11 classification > 14 Diseases of the skin > Genetic and developmental disorders affecting the skin > EC20  Genetic disorders of keratinisation

[Cross-references]
* ICD-11: EC20.30
* MeSH: C536155
* OMIM: 148370

[References]
* Ngcungcu T et al. Duplicated Enhancer Region Increases Expression of CTSB and Segregates with Keratolytic Winter Erythema in South African and Norwegian Families. Am J Hum Genet 100:737-750 (2017) doi:10.1016/j.ajhg.2017.03.012
* Ramsay M et al. Keratolytic Winter Erythema: An Update. Dermatopathology (Basel) 6:126-132 (2019) doi:10.1159/000496338
